Hypothetical pathways and proteins affected by CGA and CA in PI3K/Akt signaling in breast cancer cells
Chlorogenic Acid and Cinnamaldehyde in Breast Cancer Cells: Predictive Examination of Pharmacokinetics and Binding Thermodynamics with the Key Mediators of PI3K/Akt Signaling. Yusuff Olayiwola, et al. Biomedicines. 2025 Aug;13(8). PMC12383694, F1

Hypothetical pathways and proteins affected by CGA and CA in PI3K/Akt signaling in breast cancer cells. (A) The known canonical AKT pathway. (B) Potential protein targets for CA/CGA intervention

Candidate Homo sapiens genes, from OCR of the figure and alias matching: PDK1, CDH2, MMP9, EPCAM, CDH1, CGA
